MNXR145715: alpha-galactosidase

Reaction: melibiose + D-galactose = Manninotriose + H2O
Not balanced or not checked.
Compounds:
- melibiose (MNXM1103965; chebi:28053), C12H22O11, charge 0, SMILES OC[C@H]1O[C@H](OC[C@H]2OC(O)[C@H](O)[C@@H](O)[C@@H]2O)[C@H](O)[C@@H](O)[C@H]1O
- D-galactose (MNXM1108176; chebi:4139), C6H12O6, charge 0, SMILES OC[C@H]1OC(O)[C@H](O)[C@@H](O)[C@H]1O
- Manninotriose (MNXM738829; keggG:G00501)
- H2O (WATER; mnx:WATER), H2O, charge 0, SMILES [H]O[H]
EC numbers: 3.2.1.22 (alpha-galactosidase)

The same reaction in each source database:
- KEGG R06096: Manninotriose + H2O <=> D-Galactose + Melibiose
